imidacloprid
Myzus persicae, Comparative Toxicogenomics Database, MeSH C082359

Imidacloprid binds to protein:
- NACHRA3, NACHRALPHA2 (PMID 10386991)
